THO complex
Organism: Saccharomyces cerevisiae S288C
Complex Portal accession: CPX-1792
Also called: THO transcription elongation complex
Assembly: Heteropentamer

Functions in the formation and nuclear export of translation-competent messenger ribonucleoprotein particles. Functions at the interface between transcription and mRNA export via its interaction with SUB2 in the TREX complex (CPX-1793). Recruited to transcribed genes and moves along the gene with the elongating polymerase during transcription. THO is important for stabilizing nascent RNA in the RNA polymerase II elongation complex by preventing formation of DNA:RNA hybrids behind the elongating polymerase. The inclusion o Tex1 in this complex is debated in the literature.

Gene Ontology: THO complex (GO:0000347); DNA binding (GO:0003677); mRNA export from nucleus (GO:0006406)

Components:
- THP2 (THO complex subunit THP2, UniProt O13539), 1 copy
- HPR1 (THO complex subunit HPR1, UniProt P17629), 1 copy
- MFT1 (THO complex subunit MFT1, UniProt P33441), 1 copy
- THO2 (THO complex subunit 2, UniProt P53552), 1 copy
- TEX1 (Protein TEX1, UniProt P53851), 1 copy

EMDB maps: EMD-31669
Evidence: physical interaction evidence used in manual assertion (ECO:0000353); wwpdb:7V2W
References: PMID 36654119, PMID 11060033, PMID 37914399, PMID 22314234